PTPRO: pathway-derived functional interactions
Reactome functional interaction network. Organism: Homo sapiens.

PTPRO is acted on by [activation] KIT, KITLG.